Organism: Staphylococcus aureus (strain MSSA476)

Member: Aconitate hydratase A, gene acnA (SAS1289), UniProt Q6G9K9, EC 4.2.1.3, 4.2.1.99
  citrate = D-threo-isocitrate [RHEA:10336]
  (2S,3R)-3-hydroxybutane-1,2,3-tricarboxylate = 2-methyl-cis-aconitate + H2O [RHEA:17941]
  Cofactors: [4Fe-4S] cluster
  Function: Involved in the catabolism of short chain fatty acids (SCFA) via the tricarboxylic acid (TCA)(acetyl degradation route) and probably the 2-methylcitrate cycle I (propionate degradation route). Catalyzes the reversible isomerization of citrate to isocitrate via cis-aconitate. Could catalyze the hydration of 2-methyl-cis-aconitate to yield (2R,3S)-2-methylisocitrate. The apo form of AcnA functions as a RNA-binding regulatory protein.
  Evidence for the pathway: by similarity

Pathway: propanoate degradation (organic acid metabolism) in Staphylococcus aureus (strain MSSA476).
